Retinol palmitate (cpd01691) in ModelSEED biochemistry

formula C36H60O2, charge 0, mass 524.0; SMILES CCCCCCCCCCCCCCCC(=O)OC/C=C(C)/C=C/C=C(C)/C=C/C1=C(C)CCCC1(C)C; InChIKey VYGQUTWHTHXGQB-FFHKNEKCSA-N

Synonyms: (2E,4E,6E,8E)-3,7-dimethyl-9-(2,6,6-trimethyl-1-cyclohexenyl)nona-2,4,6,8-tetraenyl hexadecanoate; (2E,4E,6E,8E)-3,7-dimethyl-9-(2,6,6-trimethyl-cyclohex-1-enyl)-nona-2,4,6,8,tetraenyl hexadecanoic acid ester; (2E,4E,6E,8E)-3,7-dimethyl-9-(2,6,6-trimethylcyclohex-1-en-1-yl)nona-2,4,6,8-tetraen-1-yl hexadecanoate; all-trans-retinyl palmitate; Afaxin; Arovit; O(15)-hexadecanoylretinol; Optovit-A

KEGG C02588; MetaCyc CHOCOLA_A; ChEBI 17616

Formed in:
- Palmitoyl-CoA + Retinol => CoA + Retinol palmitate (rxn01701, EC 2.3.1.76)
- Retinol + 1,2-dihexadecanoyl-sn-glycero-3-phosphocholine <=> Retinol palmitate + hexadecanoyl-sn-glycero-3-phosphocholine (rxn51822)
- 1,2-dihexadecanoyl-sn-glycero-3-phosphocholine + all-trans-retinol--[retinol-binding protein] <=> Retinol palmitate + 2-hexadecanoyl-sn-glycero-3-phosphocholine + apo--[retinol-binding protein] (rxn54057)
Consumed in:
- H2O + Retinol palmitate <=> H+ + Palmitate + Retinol (rxn01702, EC 3.1.1.-, 3.1.1.1)
- H2O + Retinol palmitate <=> H+ + Palmitate + Retinols (rxn20776, EC 3.1.1.1)
- H2O + Retinol palmitate <=> H+ + Palmitate + 11-cis-Retinol (rxn35465, EC 3.1.1.64)